MNXR166455: limonene 1,2-monooxygenase

Reaction: (4S)-limonene + H(+) + O2 + NADPH = NADP(+) + limonene 1,2-epoxide + H2O
Mass and charge balanced.
Compounds:
- (4S)-limonene (MNXM1372148; chebi:15383), C10H16, charge 0, SMILES C=C(C)[C@@H]1CC=C(C)CC1
- H(+) (MNXM1; mnx:PROTON), H, charge 1, SMILES [H+]
- O2 (MNXM735438; chebi:15379), O2, charge 0, SMILES O=O
- NADPH (MNXM738702; chebi:57783), C21H26N7O17P3, charge -4, SMILES NC(=O)C1=CN([C@@H]2O[C@H](COP(=O)([O-])OP(=O)([O-])OC[C@H]3O[C@@H](N4C=NC5=C4N=CN=C5N)[C@H](OP(=O)([O-])[O-])[C@@H]3O)[C@@H](O)[C@H]2O)C=CC1
- NADP(+) (MNXM5; chebi:58349), C21H25N7O17P3, charge -3, SMILES NC(=O)C1=CC=C[N+]([C@@H]2O[C@H](COP(=O)([O-])OP(=O)([O-])OC[C@H]3O[C@@H](N4C=NC5=C4N=CN=C5N)[C@H](OP(=O)([O-])[O-])[C@@H]3O)[C@@H](O)[C@H]2O)=C1
- limonene 1,2-epoxide (MNXM726912; chebi:16431), C10H16O, charge 0, SMILES C=C(C)C1CCC2(C)OC2C1
- H2O (WATER; mnx:WATER), H2O, charge 0, SMILES [H]O[H]
EC numbers: 1.14.13.107 (limonene 1,2-monooxygenase)

The same reaction in each source database:
- Rhea 26085: (4S)-limonene + NADPH + O2 + H(+) = limonene 1,2-epoxide + NADP(+) + H2O
